Curated chemical-gene interactions, Comparative Toxicogenomics Database
Organism: Homo sapiens

The compound results in decreased activity of protein:
- CYP1A2, CYP2C19 (PMID 11124226)
- GSTA1, GSTP1 (PMID 11807801)
- ABCB1 (PMID 15761118)

The compound results in decreased expression of protein:
- CD44, CDK4, EPCAM, ERBB2, PTGS2 (PMID 39778717)

The compound results in increased expression of protein:
- CASP3, IL6, SRC, TP53 (PMID 39778717)

The compound results in increased expression of mRNA:
- ABCB1, CYP2B6, CYP3A4 (PMID 15761118)

The compound results in increased activity of protein:
- NR1I3 (PMID 16919048)
- TP53 (PMID 30818834)

The compound results in decreased expression of mRNA:
- IDH3A (PMID 30818834)

The compound affects the expression of mRNA alternative form:
- NR1I3 (PMID 24721719)

The compound results in increased activity of protein alternative form:
- NR1I3 (PMID 21778469)

Interactions in context:
- the compound inhibits the reaction [Simvastatin results in increased nitrosation of ABCC3 protein] (PMID 18463201)
- the compound inhibits the reaction [Simvastatin results in increased phosphorylation of CHUK protein] (PMID 18463201)
- [the compound results in increased activity of NR1I3 protein alternative form] which results in increased expression of CYP2B6 mRNA (PMID 17041008)
- CYP2B6 protein affects the metabolism of the compound (PMID 12920490)
- [the compound results in increased activity of NR1I2 protein] which results in increased expression of CYP3A4 mRNA (PMID 17041008)
- CYP3A4 protein affects the metabolism of the compound (PMID 12920490)
- the compound inhibits the reaction [PPARGC1A protein results in increased activity of ESRRA protein] (PMID 30818834)
- the compound inhibits the reaction [XCT790 results in decreased activity of ESRRA protein] (PMID 30818834)
- the compound inhibits the reaction [Simvastatin results in increased phosphorylation of IKBKB protein] (PMID 18463201)
- the compound inhibits the reaction [15-hydroxy-5,8,11,13-eicosatetraenoic acid results in increased secretion of LYZ protein] (PMID 23355332)
- [parthenolide co-treated with the compound co-treated with Quercetin] inhibits the reaction [15-hydroxy-5,8,11,13-eicosatetraenoic acid results in increased secretion of LYZ protein] (PMID 23355332)
- the compound inhibits the reaction [15-hydroxy-5,8,11,13-eicosatetraenoic acid affects the localization of NFKB1 protein] (PMID 23355332)
- the compound inhibits the reaction [Simvastatin results in increased localization of and results in increased activity of NFKB1 protein] (PMID 18463201)
- the compound inhibits the reaction [Simvastatin results in increased localization of NFKB1 protein] (PMID 18463201)
- the compound inhibits the reaction [Simvastatin results in increased phosphorylation of NFKBIA protein] (PMID 18463201)
- the compound binds to and results in increased activity of NR1I2 protein (PMID 15761118)
- the compound binds to and results in increased activity of NR1I3 protein (PMID 15761118)
- the compound binds to and results in increased activity of NR1I3 protein mutant form (PMID 20686338)
- the compound inhibits the reaction [15-hydroxy-5,8,11,13-eicosatetraenoic acid affects the localization of RELA protein] (PMID 23355332)
- the compound inhibits the reaction [Simvastatin results in increased localization of and results in increased activity of RELA protein] (PMID 18463201)
- the compound inhibits the reaction [Simvastatin results in increased localization of RELA protein] (PMID 18463201)
- the compound inhibits the reaction [SLC22A1 protein results in increased uptake of 1-Methyl-4-phenylpyridinium] (PMID 27504015)
- the compound inhibits the reaction [SLC22A2 protein results in increased uptake of 1-Methyl-4-phenylpyridinium] (PMID 27504015)
- the compound inhibits the reaction [SLCO1A2 protein results in increased uptake of estrone sulfate] (PMID 27504015)

Effects on cell and tissue processes:
- the compound results in decreased cell population proliferation, in Blood, Cell Line, Tumor (PMID 25956709)
- the compound results in increased negative regulation of cell population proliferation, in Lung, Epithelial Cells, Cell Line, Tumor (PMID 39778717)
- the compound results in increased negative regulation of G1/S transition of mitotic cell cycle, in Lung, Epithelial Cells, Cell Line, Tumor (PMID 39778717)
- the compound results in increased negative regulation of stem cell differentiation, in Lung, Epithelial Cells, Cell Line, Tumor (PMID 39778717)
- the compound results in increased negative regulation of stem cell proliferation, in Lung, Epithelial Cells, Cell Line, Tumor (PMID 39778717)
- the compound results in increased positive regulation of apoptotic process, in Lung, Epithelial Cells, Cell Line, Tumor (PMID 39778717)

Compound: artemisinin (MeSH C031327)
